# The Glucose-selective OprB Porin (OprB) Family (TC 1.B.19)

Transporter Classification Database family. Class 1: Channels/Pores; subclass 1.B: β-Barrel Porins. Superfamily: Outer Membrane Pore-forming Protein I (OMPP-I) Superfamily. 10 transport systems.

1.B.19.1.1  Cation-selective, glucose-inducible glucose-transporting porin (also transports glycerol, mannitol, fructose, maltose, pentoses, etc.) (Adewoye and Worobec 1999).
Example: OprB porin of Pseudomonas aeruginosa [Gram-negative proteobacteria]
Substrates: cation, glycerol, D-mannitol, maltose, glucose, fructose, pentose
Protein: oprB (Q51485) - Porin B - Pseudomonas aeruginosa (strain ATCC 15692 / DSM 22644 / CIP 104116 / JCM 14847 / LMG 12228 / 1C / PRS 101 / PAO1) - 1 TMS - Cell outer membrane / Multi-pass membrane protein
PMIDs: 8125108, 10984043, 2450582, 8132494, 7768797
Pfam: PF04966

1.B.19.1.2  The quorum sensing acyl homoserine lactone porin, OprBGram-negative bacteriaOprB of Burkholderia pseudomallei (EBA45175)
Substrates: N-acyl homoserine lactone
Protein: A4LTL1 - Carbohydrate porin, OprB family - Burkholderia pseudomallei 305 - 1 TMS - Mitochondrion
Pfam: PF04966

1.B.19.1.3  Carbohydrate-selective porin OprB (Shrivastava et al., 2011). The high resolution 3-d structure reveals a 16 β-TMS barrel with a constriction explaining the preference of this porin for monosaccharides over disaccharides (van den Berg 2012).
Example: OprB of Pseudomonas putida (B0KPQ1) [Gram-negative bacteria]
Substrates: carbohydrate
Protein: B0KPQ1 - Carbohydrate-selective porin OprB - Pseudomonas putida (strain GB-1)

1.B.19.1.4  OprB homologue
Example: OprB homologue of Prochlorococcus marinus (A2CB33) [Cyanobacteria]
Substrates: molecule
Protein: A2CB33 - Putative uncharacterized protein - Prochlorococcus marinus (strain MIT 9303)
PMIDs: 18159947
Pfam: PF04966

1.B.19.1.5  OprB homologue
Example: OprB homologue of Rhodomicrobium vannielii (E3I261) [α-Proteobacteria]
Substrates: molecule
Protein: E3I261 - Carbohydrate-selective porin OprB - Rhodomicrobium vannielii (strain ATCC 17100 / ATH 3.1.1 / DSM 162 / LMG 4299) - 1 TMS
Pfam: PF04966

1.B.19.1.6  OprB homologue
Example: OprB homologue of Planctoymyces maris (A6C291) [Planctomycetes]
Substrates: molecule
Protein: A6C291 - Putative uncharacterized protein - Planctomyces maris DSM 8797 - 1 TMS
Pfam: PF04966

1.B.19.1.7  OprB homologue
Example: OprB homologue of Rhodopirellula baltica [Planctomycetes]
Substrates: molecule
Protein: Q7ULG9 - Putative uncharacterized protein - Rhodopirellula baltica (strain SH1)

1.B.19.1.8  Putative porin OprB
Example: OprB of Acidobacterium capsulatum [Acidobacteria]
Substrates: molecule
Protein: C1F9P1 - Transporter, glucose-selective OprB porin (OprB) family - Acidobacterium capsulatum (strain ATCC 51196 / DSM 11244 / JCM 7670) - 1 TMS

1.B.19.1.9  Porin of 425 aas, OprB, required for virulence and biofilm formation (Ficarra et al. 2016). It is a sugar-selective porin (Bae et al. 2018).
Example: OprB of Xanthomonas citri pv. mangiferaeindicae
Substrates: pentose, hexose, molecule
Protein: H8FL42 - Porin - Xanthomonas citri pv. mangiferaeindicae LMG 941 - Cell outer membrane / Multi-pass membrane protein

1.B.19.1.10  
Protein: KGB24227.1